Phosphoinositide signaling pathway
Phosphoinositide Signaling in Immune Cell Migration. Ruchi Kakar, et al. Biomolecules. 2023 Dec;13(12). PMC10741629, F1

Phosphoinositide signaling pathway. (A) Schematic representation of the phosphoinositide (PI) family. The enzymes participating in the conversion of one form of PI to another are shown. (B) Schematic representation of regulation of phosphoinositides on chemoattractant stimulation is depicted. Phosphoinositide kinases and phosphatases control the specific phosphoinositide levels in the presence of a chemoattractant, which regulates the recruitment of phosphoinositide effectors to carry out targeted biological functions

Candidate Homo sapiens genes, from OCR of the figure and alias matching: EXOSC1, H3P6, PIK3CA, PIK3CB, PIK3CD, PIK3CG, PIK3R3, PIK3R4, PIK3R5, PIK3R6, PIK3R1, PIK3R2, INPP5D, CDKN2A, S100A9, CDK2AP2, SUB1, RPP14, LAMTOR2, SF3B6, H3P8, PTEN, PIKFYVE
